Possible Homo sapiens genes, matched automatically to the figure's text: PTEN, PDK1, PDK2, BAD, MTOR, MDM2, FOXO1, FOXO4

Caption: The phosphatidylinositol‐3 kinase (PI3K)–AKT PI3K‐AKT pathway is activated upstream by ligand binding to a growth factor receptor, in this case a receptor tyrosine kinase (RTK). Activated phosphotyrosine residues of the RTK interact with src‐homology 2 (SH2) domains on PI3K, as well as other SH2‐containing proteins. This leads to generation of the important lipid second messenger phosphatidylinositol 3,4,5‐trisphosphate (PIP3). AKT localizes to the cell membrane through interactions of its pleckstrin homology (PH) domain with PIP3, which ultimately leads to phosphorylation and activation of AKT by phosphoinositide‐dependent kinase (PDK) 1 and PDK2. AKT activates and inhibits a number of effector proteins via phosphorylation, including mammalian target of rapamycin (mTOR), IκB kinase (IKK), mouse double minute 2 homolog (Mdm2), Bad, p27, glycogen synthase kinase‐3 (GSK3) and forkhead family of transcription factors (FOXO) 1,4. The net result is increased cell survival and proliferation. P, phosphate; PIP2, phosphatidylinositol 4,5‐bisphosphate; PTEN, phosphatase and tensin homologue deleted on chromosome 10
Paper: AKT in cancer: new molecular insights and advances in drug development. Prabhjot S. Mundi, et al. Br J Clin Pharmacol. 2016 Oct;82(4):943-956. PMC5137819, F1
Pathway figure: Phosphatidylinositol‐3 kinase (PI3K)–AKT PI3K‐AKT pathway is activated upstream by ligand binding to a growth factor receptor, in this case a receptor tyrosine kinase (RTK)
